# SERPINF2 mutation
KEGG variant 5345v1, Homo sapiens
Type: Loss of function
Gene: SERPINF2  serpin family F member 2

Variations:
  mutations; OmimVar: 613168

Networks:
  Coagulation cascade (nt06514)

Diseases:
  Alpha-2-plasmin inhibitor (a2-PI) deficiency (H00983)

References:
  Favier R et al. Congenital alpha(2)-plasmin inhibitor deficiencies: a review. Br J Haematol 114:4-10 (2001) doi:10.1046/j.1365-2141.2001.02845.x
